Possible Homo sapiens genes, matched automatically to the figure's text: BAX, BCL2, BID, FADD, RIPK1, TRADD, RIPK3, MLKL

Caption: Presentation of association between apoptosis and necroptosis. The pathway of apoptosis is divided into intrinsic (mitochondrial) pathway and extrinsic (death receptor) pathway. In the intrinsic pathway, DNA damage, oxidative stress, and other intrinsic stimuli can stimulate the mitochondria to release cytochrome C, which can combine with Apaf-1 and procaspase-9 to form apoptosomes. Apoptosomes can activate caspase-3/7 to cause apoptosis. The death receptor can initiate apoptosis by caspase-8. In addition, the death receptor can recruit RIPK1/3, FADD, and TRADD to form necrosomes in the absence of caspase-8. ROS can be released from mitochondria to cause necroptosis. Toll-like receptors can also initiate necroptosis. When ligands bind to death receptors, the binding can help the transcription of NF-κB. Death receptors can link apoptosis with necroptosis. When ghrelin binds to its receptor, Bax, caspase 3/8/9 can be affected in the apoptosis. In the necroptosis, ghrelin can influence the levels of RIPK1/3 and NF-κB. BCL-2 can inhibit Bax, while Bid can stimulate Bak. Other arrows represent the following steps. The figure is made using Biorender
Paper: Emerging Relevance of Ghrelin in Programmed Cell Death and Its Application in Diseases. Xue Zhang, et al. Int J Mol Sci. 2023 Dec;24(24). PMC10743592, F3
Pathway figure: Presentation of association between apoptosis and necroptosis
